Regulon: NtrC regulon
Species: Novosphingobium aromaticivorans DSM 12444
Database: RegPrecise 3
Biological process: Nitrogen assimilation
Effector: Phosphorylated NtrB, signal histidine kinase
Regulator family: Fis
Regulator locus tag: Saro_1928
Regulog: NtrC - Sphingomonadales
Regulator type: Transcription factor
Regulation mode: activator (repressor)
Size: 9 genes in 3 operons
Method: comparative genomics reconstruction; positions are relative to the first gene's start codon

Regulated operons:
- glnK-amtB. Sites: TGCCCGGAAACGAAGCA at -207 (score 3.7); TGCTTAAAATTTAGGCA at -182 (score 5.8). Genes: glnK (Saro_0693): Nitrogen regulatory protein P-II; amtB (Saro_0694): Ammonium transporter.
- nifR3-ntrB-ntrC-ntrY-ntrXY. Site: TGCCTGTTTTTTAGGCA at -28 (score 5.5). Genes: nifR3 (Saro_1926): Nitrogen assimilation transcriptional regulator NtrX, Fis family; ntrB (Saro_1927): Nitrogen regulation protein NR(II) (EC 2.7.3.-); ntrC (Saro_1928): Nitrogen regulation protein NR(I), Fis family; ntrY (Saro_1929): Nitrogen regulation protein NtrY, sensor kinase (EC 2.7.3.-); ntrXY (Saro_1930): Nitrogen assimilation transcriptional regulator NtrX, Fis family.
- glnB-glnA. Sites: TGCCTAAAAATAAGGCA at -265 (score 5.5); TGCGTAAAATTTGTGCA at -243 (score 4.9). Genes: glnB (Saro_1109): Glutamate synthase, large chain (EC 1.4.1.13); glnA (Saro_1108): Glutamine synthetase type I (EC 6.3.1.2).
